RNA Polymerase III Chain Elongation

Organism: Homo sapiens
Source: Reactome R-HSA-73780; GO: transcription elongation by RNA polymerase III (GO:0006385)

Pol III initiation complexes open the promoter spontaneously similar to the mechanism employed in archaeal and bacterial transcription.

Parent pathway: RNA Polymerase III Transcription

Steps in order:

Step 1: Resumption of RNA Polymerase III Productive Transcription
Equation: NTP(4-) + paused pre-RNA Pol III transcript + Elongating RNA Polymerase III Transcription Complex -> elongating pre-RNA Pol III transcript + Elongating RNA Polymerase III Transcription Complex
Location: nucleoplasm
The principal cleavage products are dinucleotides, and they are produced in large stoichiometric excess over complete transcripts. Overall productive RNA chain elongation proceeds quite rapidly. This event is inferred from an event in Saccharomyces cerevisiae.
Where:
  NTP(4-) = nucleoside 5'-triphoshate(4-)
  Elongating RNA Polymerase III Transcription Complex = complex of RNA Polymerase III Holoenzyme, Polymerase III gene DNA with transcription bubble (single-stranded region)
  RNA Polymerase III Holoenzyme = complex of POLR1D, POLR2H, POLR2E, POLR2L, POLR2K, POLR3K, POLR3A, POLR1C, HsRPC6:HsRPC3:HsRPC7, POLR3B, HsRPC4:HsRPC5, POLR2F, HsRPC8:HsRPC9
  HsRPC6:HsRPC3:HsRPC7 = complex of POLR3F, POLR3C, RPC7/RPC7-like
  RPC7/RPC7-like = any of POLR3G, POLR3GL
  HsRPC4:HsRPC5 = complex of POLR3D, POLR3E
  HsRPC8:HsRPC9 = complex of POLR3H, CRCP
Follows, from another pathway: RNA Polymerase III Retractive RNase Activity at U-tract Pause Sites (in RNA Polymerase III Abortive And Retractive Initiation)
Followed by: step 3

Step 2: Initiation of RNA Polymerase III Productive Transcription
Equation: NTP(4-) + elongating pre-RNA Pol III oligonucleotide + Elongating RNA Polymerase III Transcription Complex -> elongating pre-RNA Pol III transcript + Elongating RNA Polymerase III Transcription Complex
Location: nucleoplasm
The transition from abortive to productive transcription may occur at bp +5. The primary transcripts of pol III-transcribed genes are short, ~90 to 120 nt for tRNA and 5s RNA genes (which constitute the great majority of products) and even the longest transcripts (e.g. the RNA of the signal recognition particles) are only ~500 nt. This event is inferred from an event in Saccharomyces cerevisiae.
Follows, from another pathway: RNA Polymerase III Simple Start Sequence Initiation At Type 1 Promoters (in RNA Polymerase III Abortive And Retractive Initiation); RNA Polymerase III Simple Start Sequence Initiation At Type 2 Promoters (in RNA Polymerase III Abortive And Retractive Initiation); RNA Polymerase III Simple Start Sequence Initiation At Type 3 Promoters (in RNA Polymerase III Abortive And Retractive Initiation)
Followed by: step 3

Step 3: RNA Polymerase III Productive Transcription
Equation: NTP(4-) + elongating pre-RNA Pol III transcript + Elongating RNA Polymerase III Transcription Complex -> Elongating RNA Polymerase III Transcription Complex + elongating pre-RNA Pol III transcript plus 1 nucleotide
Location: nucleoplasm
The principal cleavage products are dinucleotides, and they are produced in large stoichiometric excess over complete transcripts. Overall productive RNA chain elongation proceeds quite rapidly. This event is inferred from an event in Saccharomyces cerevisiae.
Leads on, in another pathway, to: RNA Polymerase III Transcriptional Pause at Terminator Sequence (in RNA Polymerase III Abortive And Retractive Initiation); RNA Polymerase III Retractive RNase Activity at U-tract Pause Sites (in RNA Polymerase III Abortive And Retractive Initiation)

Participating genes (18): CRCP, POLR1C, POLR1D, POLR2E, POLR2F, POLR2H, POLR2K, POLR2L, POLR3A, POLR3B, POLR3C, POLR3D, POLR3E, POLR3F, POLR3G, POLR3GL, POLR3H, POLR3K